# EDF3 regulon

Organism: Arabidopsis thaliana
Source: AGRIS AtRegNet

Targets (1):
- MYB46 (AT5G12870), myb domain protein 46: direct, Taylor-Teeples et al. 2014, PMID 25533953

Regulator gene: AT3G25730, ethylene response DNA binding factor 3
